# dre-miR-9-5p

Organism: Danio rerio
Source: miRTarBase
Content: experimentally tested microRNA to target interactions; genes are those of the organism named

Repressed targets with strong evidence (6):
- her5 (hairy-related 5): GFP reporter assay, Western blot; PMID 18454145
- hes4 (hes family bHLH transcription factor 4): GFP reporter assay, Western blot; PMID 18454145
- fgf8a (fibroblast growth factor 8a): GFP reporter assay, Western blot; PMID 18454145
- foxg1a (forkhead box G1a): Western blot; PMID 25937343
- cnpy1 (canopy FGF signaling regulator 1): GFP reporter assay, Western blot; PMID 18454145
- fgfr1a (fibroblast growth factor receptor 1a): GFP reporter assay, Western blot; GFP reporter assay, Western blot, Other, In situ hybridization, qRT-PCR; PMID 18454145, 23800254
